Pathway figure: Hippo signaling pathway
Paper: The Prospect of Identifying Resistance Mechanisms for Castrate-Resistant Prostate Cancer Using Circulating Tumor Cells: Is Epithelial-to-Mesenchymal Transition a Key Player?. Tanzila Khan, et al. Prostate Cancer. 2020;2020:7938280. PMC7149487, F3
Text mining of the figure suggests these Homo sapiens genes: MST1, STK3, LATS1, LATS2, MOB1A, YY1AP1

Caption: Hippo signaling pathway. Active Hippo signaling represses YAP and TAZ via phosphorylation (a), while inactive Hippo leads to dephosphorylation, nuclear translocation, and thus activation of TFs (b). The crossed out symbol indicates pathway members frequently lost in cancer.
